MNXR199010: reaction in the MetaNetX namespace

Reaction: CDP-L-ribitol (MNXM1092685) + G13196 (MNXM1566047) = CMP (MNXM1103302) + G13197 (MNXM1566048)
Not balanced or not checked.
Compounds:
- CDP-L-ribitol (MNXM1092685; chebi:57608), C14H23N3O15P2, charge -2, SMILES NC1=NC(=O)N([C@@H]2O[C@H](COP(=O)([O-])OP(=O)([O-])OC[C@@H](O)[C@@H](O)[C@@H](O)CO)[C@@H](O)[C@H]2O)C=C1
- G13196 (MNXM1566047; keggG:G13196)
- CMP (MNXM1103302; chebi:60377), C9H12N3O8P, charge -2, SMILES NC1=NC(=O)N([C@@H]2O[C@H](COP(=O)([O-])[O-])[C@@H](O)[C@H]2O)C=C1
- G13197 (MNXM1566048; keggG:G13197)

The same reaction in each source database:
- KEGG R12818: CDP-ribitol + G13196 <=> CMP + G13197
